Pathway figure: Sodium reabsorption in the mammalian renal tubule
Paper: Molecular Aspects of Structure, Gating, and Physiology of pH-Sensitive Background K2P and Kir K+-Transport Channels. Francisco V. Sepúlveda, et al. Physiol Rev. 2015 Jan;95(1):179-217. PMC4281587, F5

Caption: Mechanisms of sodium reabsorption in the mammalian renal tubule. A: proximal tubule. Many distinct Na+-coupled transport systems are present on the apical membrane of the proximal tubule. On the basolateral side, together with the Na+/HCO3− cotransporter, many facilitated transport systems (not represented) allow the exit of glucose, phosphate, etc. The K+ channels have not been identified with certainty, except for Kir6.1, an ATP-sensitive K+ channel. B: thick ascending limb. The Na+-K+-2Cl− cotransporter NKCC2 is the main actor of NaCl reabsorption in the apical membrane. KCa4.1 (also named slo2.2) is a high-conductance Na+ and Cl−-sensitive channel; 80pS represents an unidentified channel type. C: distal convoluted tubule. The Na+ and Cl− cotransporter NCC is present on the apical membrane. The chloride channels in the thick ascending limb and the distal convoluted tubule are ClC-K1 and ClC-K2 (ClC-Ka and ClC-Kb in humans) associated with the regulatory subunit Barttin. D: connecting tubule/collecting duct. Sodium enters the cell from the apical side via the epithelial Na+ channel, ENaC. In this renal segment, part of sodium is exchanged for potassium, while some chloride is absorbed through the intercalated cells or the paracellular pathway. KCa1.1 (also named Slo1, maxi K or BK) is a high-conductance calcium-activated channel; 20 & 80pS represent as yet unidentified channel types.
